Organism: Rhizobium leguminosarum bv. trifolii (strain WSM2304)

Member: Phosphoenolpyruvate carboxykinase (ATP), gene pckA (Rleg2_3970), UniProt B5ZV86, EC 4.1.1.49
  oxaloacetate + ATP = phosphoenolpyruvate + ADP + CO2 [RHEA:18617]
  Cofactors: Mn(2+)
  Location: Cytoplasm
  Evidence for the pathway: by sequence model
Member: Glucose-6-phosphate isomerase, gene pgi (Rleg2_0137), UniProt B5ZNS9, EC 5.3.1.9
  alpha-D-glucose 6-phosphate = beta-D-fructose 6-phosphate [RHEA:11816]
  Location: Cytoplasm
  Evidence for the pathway: by sequence model

Pathway: gluconeogenesis (carbohydrate biosynthesis) in Rhizobium leguminosarum bv. trifolii (strain WSM2304).
